Pathway figure: TSP1–CD47 signaling limits pulmonary cMyc to upregulate ET-1/ETA and promote PH
Paper: TSP1–CD47 signaling is upregulated in clinical pulmonary hypertension and contributes to pulmonary arterial vasculopathy and dysfunction. Natasha M. Rogers, et al. Cardiovasc Res. 2017 Jan;113(1):15-29. PMC5220673, F7
Automatic matches of the figure's words to Homo sapiens gene names (unchecked): MYC, EDN1, CD47, PRSS55

Caption: TSP1–CD47 signaling limits pulmonary cMyc to upregulate ET-1/ETA and promote PH. Hypoxia-mediated induction of TSP1 in the pulmonary vasculature activates endothelial CD47 to suppress cMyc allowing upregulation of ET-1/ETA. ET-1 then targets the pulmonary arterial vascular smooth muscle cell (VSMC) compartment to promote vascular remodeling and cell hypertrophy, decreased vasodilation and increased vasoconstriction. Conversely, treatment with a CD47 antibody, that blocks TSP1 activation of CD47, limits ET-1-mediated VSMC hypertrophy and improves PA sensitivity to NO pathway activators.
